Turigrobart (USAN)
KEGG drug D13226

[Properties]
* Formula: C6350H9828N1688O2000S40
* Exact mass: 143010.8054
* Mol weight: 143098.76
* Type: Peptide Monoclonal antibody
* Sequence: (Heavy chain) QVQLQESGPG LVKPSETLSL TCTVSGGSIS SYYWSWIRQP AGKGLEWIGR IYPSGNTNYN PSLKSRVTIS VDTSKNQFSL KLSSVTAADT AVYYCARGGL VMDVWGQGTL VTVSSASTKG PSVFPLAPCS RSTSESTAAL GCLVKDYFPE PVTVSWNSGA LTSGVHTFPA VLQSSGLYSL SSVVTVPSSS LGTKTYTCNV DHKPSNTKVD KRVESKYGPP CPPCPAPEAA GGPSVFLFPP KPKDTLMISR TPEVTCVVVD VSQEDPEVQF NWYVDGVEVH NAKTKPREEQ FNSTYRVVSV LTVLHQDWLN GKEYKCKVSN KGLPSSIEKT ISKAKGQPRE PQVYTLPPSQ EEMTKNQVSL TCLVKGFYPS DIAVEWESNG QPENNYKTTP PVLDSDGSFF LYSRLTVDKS RWQEGNVFSC SVMHEALHNH YTQKSLSLSL G (Light chain) EIVLTQSPGT LSLSPGERAT LSCRASQSVE FSYLAWYQQK PGQAPRLLIY GASSRATGIP DRFSGSGSGT DFTLTISRLE PEDFAVYYCH QYGTNPFTFG QGTKVEIKRT VAAPSVFIFP PSDEQLKSGT ASVVCLLNNF YPREAKVQWK VDNALQSGNS QESVTEQDSK DSTYSLSSTL TLSKADYEKH KVYACEVTHQ GLSSPVTKSF NRGEC (Disulfide bridge: H22-H95, H129-L215, H142-H198, H221-H'221, H224-H'224, H256-H316, H362-H420, H'22-H'95, H'129-L'215, H'142-H'198, H'256-H'316, H'362-H'420, L23-L89, L135-L195, L'23-L'89, L'135-L'195)

[Efficacy]
* Pain relief (neuropathic)

[Targets]
* EREG

[Pathways of the targets]
* MAPK signaling pathway (hsa04010)
* PI3K-Akt signaling pathway (hsa04151)

[Classification]
* Target-based classification of drugs > Signaling molecules and receptors > Cytokines > Growth factors (RTK-binding) > EREG

[Comment]
* Treatment of chronic pain

[Cross-references]
* CAS: 3047668-82-3
* PubChem: 522705674
